MNXR207175: reaction in the MetaNetX namespace

Reaction: 22 L-alanine (MNXM1105732) + 39 L-leucine (MNXM1106761) + 9 L-histidine (MNXM1107769) + 12 L-asparagine (MNXM1107821) + 15 L-proline (MNXM114) + 18 L-lysine (MNXM1364268) + 26 L-aspartate (MNXM1364497) + 25 L-threonine (MNXM142) + No description (MNXM1581209) + 28 L-valine (MNXM199) + 18 glycine (MNXM29) + 14 L-glutamine (MNXM37) + 1400 ATP (MNXM3) + 12 L-isoleucine (MNXM728337) + 6 L-cysteine (MNXM738068) + 8 L-methionine (MNXM738804) + 12 L-arginine (MNXM739527) + 15 L-glutamate (MNXM741173) + 7 L-tryptophan (MNXM741553) + 20 L-phenylalanine (MNXM741664) + 13 L-tyrosine (MNXM76) + 1400 H2O (WATER) = 350 diphosphate (MNXM11) + 1050 ADP (MNXM40333) + Primed glycogenin (glycogenin-8[1,4-Glc]) (MNXM727759) + 350 AMP (MNXM728294) + 1050 phosphate (MNXM9)
Not balanced or not checked.
Compounds:
- L-alanine (MNXM1105732; chebi:57972), C3H7NO2, charge 0, SMILES C[C@H]([NH3+])C(=O)[O-]
- L-leucine (MNXM1106761; chebi:57427), C6H13NO2, charge 0, SMILES CC(C)C[C@H]([NH3+])C(=O)[O-]
- L-histidine (MNXM1107769; chebi:57595), C6H9N3O2, charge 0, SMILES [NH3+][C@@H](CC1=CNC=N1)C(=O)[O-]
- L-asparagine (MNXM1107821; chebi:58048), C4H8N2O3, charge 0, SMILES NC(=O)C[C@H]([NH3+])C(=O)[O-]
- L-proline (MNXM114; chebi:60039), C5H9NO2, charge 0, SMILES O=C([O-])[C@@H]1CCC[NH2+]1
- L-lysine (MNXM1364268; chebi:32551), C6H15N2O2, charge 1, SMILES [NH3+]CCCC[C@H]([NH3+])C(=O)[O-]
- L-aspartate (MNXM1364497; chebi:29991), C4H6NO4, charge -1, SMILES [NH3+][C@@H](CC(=O)[O-])C(=O)[O-]
- L-threonine (MNXM142; chebi:57926), C4H9NO3, charge 0, SMILES C[C@@H](O)[C@H]([NH3+])C(=O)[O-]
- No description (MNXM1581209; vmhM:3ser_L)
- L-valine (MNXM199; chebi:57762), C5H11NO2, charge 0, SMILES CC(C)[C@H]([NH3+])C(=O)[O-]
- glycine (MNXM29; chebi:57305), C2H5NO2, charge 0, SMILES [NH3+]CC(=O)[O-]
- L-glutamine (MNXM37; chebi:58359), C5H10N2O3, charge 0, SMILES NC(=O)CC[C@H]([NH3+])C(=O)[O-]
- ATP (MNXM3; chebi:30616), C10H12N5O13P3, charge -4, SMILES NC1=NC=NC2=C1N=CN2[C@@H]1O[C@H](COP(=O)([O-])OP(=O)([O-])OP(=O)([O-])[O-])[C@@H](O)[C@H]1O
- L-isoleucine (MNXM728337; chebi:58045), C6H13NO2, charge 0, SMILES CC[C@H](C)[C@H]([NH3+])C(=O)[O-]
- L-cysteine (MNXM738068; chebi:35235), C3H7NO2S, charge 0, SMILES [NH3+][C@@H](CS)C(=O)[O-]
- L-methionine (MNXM738804; chebi:57844), C5H11NO2S, charge 0, SMILES CSCC[C@H]([NH3+])C(=O)[O-]
- L-arginine (MNXM739527; chebi:32682), C6H15N4O2, charge 1, SMILES NC(=[NH2+])NCCC[C@H]([NH3+])C(=O)[O-]
- L-glutamate (MNXM741173; chebi:29985), C5H8NO4, charge -1, SMILES [NH3+][C@@H](CCC(=O)[O-])C(=O)[O-]
- L-tryptophan (MNXM741553; chebi:57912), C11H12N2O2, charge 0, SMILES [NH3+][C@@H](CC1=CNC2=C1C=CC=C2)C(=O)[O-]
- L-phenylalanine (MNXM741664; chebi:58095), C9H11NO2, charge 0, SMILES [NH3+][C@@H](CC1=CC=CC=C1)C(=O)[O-]
- L-tyrosine (MNXM76; chebi:58315), C9H11NO3, charge 0, SMILES [NH3+][C@@H](CC1=CC=C(O)C=C1)C(=O)[O-]
- H2O (WATER; mnx:WATER), H2O, charge 0, SMILES [H]O[H]
- diphosphate (MNXM11; chebi:33019), HO7P2, charge -3, SMILES [H]OP(=O)([O-])OP(=O)([O-])[O-]
- ADP (MNXM40333; chebi:456216), C10H12N5O10P2, charge -3, SMILES NC1=NC=NC2=C1N=CN2[C@@H]1O[C@H](COP(=O)([O-])OP(=O)([O-])[O-])[C@@H](O)[C@H]1O
- Primed glycogenin (glycogenin-8[1,4-Glc]) (MNXM727759; biggM:ggn), C6H11O5, charge 0, SMILES OC[C@H]1O[CH][C@H](O)[C@@H](O)[C@@H]1O
- AMP (MNXM728294; chebi:456215), C10H12N5O7P, charge -2, SMILES NC1=NC=NC2=C1N=CN2[C@@H]1O[C@H](COP(=O)([O-])[O-])[C@@H](O)[C@H]1O
- phosphate (MNXM9; chebi:43474), HO4P, charge -2, SMILES [H]OP(=O)([O-])[O-]

The same reaction in each source database:
- VMH r1402: 1400 Water + 1400 ATP + 15 L-glutamate + 26 L-aspartate + 22 L-alanine + 12 L-asparagine + 6 L-cysteine + 14 L-glutamine + 18 Glycine + 3ser_L + 25 L-threonine + 18 L-lysine + 12 L-arginine + 8 L-methionine + 9 L-histidine + 13 L-tyrosine + 12 L-isoleucine + 39 L-leucine + 7 L-tryptophan + 20 L-phenylalanine + 15 L-proline + 28 L-valine => 1050 ADP + 1050 hydrogenphosphate + 350 AMP + 350 Diphosphate + primed glycogenin (glycogenin-8[1,4-Glc])
